Relations of Homo sapiens D-Ribose 5-phosphate in HumanCyc, through Pathway Commons
The pairs below are inferred automatically from reactions and complexes. Any citations are for those, not for the pair itself.

D-Ribose 5-phosphate is produced from ADP-D-ribose(2-); diphosphoric acid.